Set: HE_BR-EARLY3H_DN
Species: Arabidopsis thaliana
Database: PlantGSEA
Description: Down regulated by BR early (within 3 hours) (Table S 1 PubmedID:15681342)
Collection: Literature

Genes (101):
- AAH (allantoate amidohydrolase)
- AAP3 (amino acid permease 3)
- AAP4 (amino acid permease 4)
- ABCB1 (ATP binding cassette subfamily B1)
- ABCG19 (white-brown complex homolog 19)
- ADF5 (actin depolymerizing factor 5)
- AT1G14890 (Plant invertase/pectin methylesterase inhibitor superfamily protein)
- AT1G21050 (MIZU-KUSSEI-like protein (Protein of unknown function, DUF617))
- AT1G32190 (alpha/beta-Hydrolases superfamily protein)
- AT1G49500 (transcription initiation factor TFIID subunit 1b-like protein)
- AT1G52190 (Major facilitator superfamily protein)
- AT1G66890 (50S ribosomal-like protein)
- AT1G72180 (Leucine-rich receptor-like protein kinase family protein)
- AT1G76720 (eukaryotic translation initiation factor 2 (eIF-2) family protein)
- AT1G80130 (Tetratricopeptide repeat (TPR)-like superfamily protein)
- AT2G03750 (P-loop containing nucleoside triphosphate hydrolases superfamily protein)
- AT2G38000 (chaperone protein dnaJ-like protein)
- AT2G39400 (alpha/beta-Hydrolases superfamily protein)
- AT3G04320 (Kunitz family trypsin and protease inhibitor protein)
- AT3G14560 (uncharacterized protein)
- AT3G23170 (uncharacterized protein)
- AT3G47800 (Galactose mutarotase-like superfamily protein)
- AT3G55960 (Haloacid dehalogenase-like hydrolase (HAD) superfamily protein)
- AT3G60520 (zinc ion-binding protein)
- AT4G01870 (tolB protein-like protein)
- AT4G15660 (Thioredoxin superfamily protein)
- AT4G16146 (cAMP-regulated phosphoprotein 19-related protein)
- AT4G28240 (Wound-responsive family protein)
- AT4G35720 (DUF241 domain protein, putative (DUF241))
- AT4G37550 (Acetamidase/Formamidase family protein)
- AT5G01740 (Nuclear transport factor 2 (NTF2) family protein)
- AT5G02540 (NAD(P)-binding Rossmann-fold superfamily protein)
- AT5G05880 (UDP-Glycosyltransferase superfamily protein)
- AT5G10290 (leucine-rich repeat transmembrane protein kinase family protein)
- AT5G22270 (uncharacterized protein)
- AT5G22580 (Stress responsive A/B Barrel Domain-containing protein)
- AT5G24210 (alpha/beta-Hydrolases superfamily protein)
- AT5G51830 (pfkB-like carbohydrate kinase family protein)
- AT5G57785 (uncharacterized protein)
- AT5G59080 (uncharacterized protein)
- AT5G62280 (DUF1442 family protein (DUF1442))
- ATSBT5.2 (Subtilisin-like serine endopeptidase family protein)
- BEH2 (BES1/BZR1 homolog 2)
- BR6OX2 (brassinosteroid-6-oxidase 2)
- BT2 (BTB and TAZ domain protein 2)
- bZIP3 (basic leucine-zipper 3)
- CIPK3 (CBL-interacting protein kinase 3)
- CLT3 (CRT (chloroquine-resistance transporter)-like transporter 3)
- CPD (Cytochrome P450 superfamily protein)
- CRU2 (cruciferin 2)
- CRU3 (cruciferin 3)
- CYP710A2 (cytochrome P450, family 710, subfamily A, polypeptide 2)
- CYP78A6 (cytochrome P450, family 78, subfamily A, polypeptide 6)
- CYP81H1 (cytochrome P450, family 81, subfamily H, polypeptide 1)
- CYP96A1 (cytochrome P450, family 96, subfamily A, polypeptide 1)
- CYP96A9 (cytochrome P450, family 96, subfamily A, polypeptide 9)
- DWF4 (Cytochrome P450 superfamily protein)
- ERS2 (ethylene response sensor 2)
- FAR1 (fatty acid reductase 1)
- FBH4 (basic helix-loop-helix (bHLH) DNA-binding superfamily protein)
- FLS2 (flavonol synthase 2)
- G6PD3 (glucose-6-phosphate dehydrogenase 3)
- GATA2 (GATA transcription factor 2)
- GATA4 (GATA transcription factor 4)
- GPT2 (glucose-6-phosphate/phosphate translocator 2)
- HAT1 (Homeobox-leucine zipper protein 4 (HB-4) / HD-ZIP protein)
- HB5 (homeobox protein 5)
- HOL2 (S-adenosyl-L-methionine-dependent methyltransferases superfamily protein)
- IAGLU (indole-3-acetate beta-D-glucosyltransferase)
- IBH1 (ILI1 binding bHLH 1)
- IRT3 (iron regulated transporter 3)
- J11 (Chaperone DnaJ-domain superfamily protein)
- KT1
- KT2/3 (potassium transport 2/3)
- LAX3 (uncharacterized protein)
- LBD39 (LOB domain-containing protein 39)
- LSH6 (LIGHT-DEPENDENT SHORT HYPOCOTYLS-like protein (DUF640))
- MAG1 (Calcineurin-like metallo-phosphoesterase superfamily protein)
- MEE59 (maternal effect embryo arrest 59)
- MIPS1 (myo-inositol-1-phosphate synthase 1)
- MTSSB (mitochondrially targeted single-stranded DNA binding protein)
- MYB55 (myb domain protein 55)
- MYBL2 (MYB-like 2)
- NAC102 (NAC domain containing protein 102)
- NAC6 (NAC domain containing protein 6)
- NAS1 (nicotianamine synthase 1)
- NIA1 (nitrate reductase 1)
- NRT1.7 (nitrate transporter 1.7)
- NUDX25 (nudix hydrolase homolog 25)
- ORS1 (ORGAN SIZE-like protein)
- P1R1 (transcription factor)
- PAP1 (production of anthocyanin pigment 1)
- PDS1 (4-hydroxyphenylpyruvate dioxygenase)
- PIF3 (phytochrome interacting factor 3)
- PIN7 (Auxin efflux carrier family protein)
- ROT3 (Cytochrome P450 superfamily protein)
- RR16 (response regulator 16)
- SAUR36 (SAUR-like auxin-responsive protein family)
- SEH (soluble epoxide hydrolase)
- UPM1 (urophorphyrin methylase 1)
- XTH15 (xyloglucan endotransglucosylase/hydrolase 15)
